Pathway: gluconeogenesis
Organism: Gorilla gorilla gorilla (Western lowland gorilla)

Class: Carbohydrate biosynthesis

Member: Triosephosphate isomerase, gene TPI1, UniProt Q2QD07, EC 5.3.1.1, 4.2.3.3
  dihydroxyacetone phosphate = methylglyoxal + phosphate [RHEA:17937]
  D-glyceraldehyde 3-phosphate <=> dihydroxyacetone phosphate [RHEA:18585]
  Location: Cytoplasm
  Function: Triosephosphate isomerase is an extremely efficient metabolic enzyme that catalyzes the interconversion between dihydroxyacetone phosphate (DHAP) and D-glyceraldehyde-3-phosphate (G3P) in glycolysis and gluconeogenesis.
  Function: It is also responsible for the non-negligible production of methylglyoxal a reactive cytotoxic side-product that modifies and can alter proteins, DNA and lipids.
  Evidence for the pathway: by sequence model
